Organism: Aspergillus sulphureus CBS 550.65

Genes, in cluster order
- rosB (Aspsul1_008233; Aspsul1:CDS_9646): terpene cyclase RosB

References: PMID 40094427

The cluster makes roseyrin (FunBGCs FBGC00790).